Cholesterol
Oncorhynchus mykiss, Comparative Toxicogenomics Database, MeSH D002784

Cholesterol results in increased activity of protein:
- ABCG2A (PMID 27475308)

Interactions in context:
- Sulfasalazine affects the reaction [Cholesterol results in increased activity of ABCG2A protein] (PMID 27475308)

Effects on cell and tissue processes:
- [[cyhalothrin co-treated with chlorantranilipole] affects cholesterol metabolic process] which results in increased abundance of Cholesterol, in Plasma (PMID 36813254)
- [Vitamin A co-treated with Cholecalciferol co-treated with Vitamin E co-treated with Ascorbic Acid] inhibits the reaction [[[cyhalothrin co-treated with chlorantranilipole] affects cholesterol metabolic process] which results in increased abundance of Cholesterol], in Plasma (PMID 36813254)
